Automatic matches of the figure's words to Homo sapiens gene names (unchecked): SOCS3

Caption: Synthesis of cis-3 from pathway A: epoxidation of 2 followed by stereoselective reduction with zinc borohydride. Synthesis of trans-3 from pathway B: reduction of the carbonyl of 2, followed by stereoselective epoxidation of the double bond with MPPA.
Paper: Isophorone derivatives as a new structural motif of aggregation pheromones in Curculionidae. Diogo Montes Vidal, et al. Sci Rep. 2019;9:776. PMC6349938, F5
Pathway figure: Synthesis of cis-3 from pathway A: epoxidation of 2 followed by stereoselective reduction with zinc borohydride
